# Delta4-Dafachronic acid
KEGG compound C21076
Also called: (25S),26-3-Keto-4-cholestenoic acid; (25S)-Delta4-Dafachronic acid; (25S)-3-Oxocholest-4-en-26-oate

Properties:
- Formula: C27H42O3
- Exact mass: 414.3134
- Mol weight: 414.62

Reactions:
- Delta4-Dafachronic acid <=> Androstenedione (R09919)
- ATP + Delta4-Dafachronic acid + CoA <=> AMP + Diphosphate + (25S)-3-Oxocholest-4-en-26-oyl-CoA (R10770, EC 6.2.1.42)
- (25S)-26-Oxocholest-4-en-3-one + 2 Reduced ferredoxin + 2 H+ + Oxygen <=> Delta4-Dafachronic acid + 2 Oxidized ferredoxin + H2O (R11356, EC 1.14.15.29)
- Cholest-4-en-3-one + 6 Reduced ferredoxin + 6 H+ + 3 Oxygen <=> Delta4-Dafachronic acid + 6 Oxidized ferredoxin + 4 H2O (R11357, EC 1.14.15.29)

Pathways:
- Steroid degradation (map00984)
- Microbial metabolism in diverse environments (map01120)
- Longevity regulating pathway - worm (map04212)

Classification:
- Lipids > ST  Sterol lipids > ST04 Bile acids and derivatives > ST0403 C27 bile acids, alcohols, and derivatives

Cross-references:
- PubChem: 295369338
- LIPIDMAPS: LMST04030221
